Lrrc4c (MGI:MGI:2442636)
GO-CAM causal activity model. Organism: Mus musculus.

Annotated activities:
- Lrrc4c has protein binding; input Dlg1 [PMID 16980967]
- Lrrc4c has protein binding; input Ntng1 [PMID 16980967]
- Lrrc4c has protein binding; input Dlg3 [PMID 16980967]
- Lrrc4c has protein binding; input Dlg2 [PMID 16980967]
- Lrrc4c has protein binding; input Dlg4 [PMID 16980967]